2'-cyano-2'-deoxyarabinofuranosylcytosine
Homo sapiens, Comparative Toxicogenomics Database, MeSH C070279

2'-cyano-2'-deoxyarabinofuranosylcytosine results in increased expression of protein:
- CCNB1, CDKN1A (PMID 16061671)

2'-cyano-2'-deoxyarabinofuranosylcytosine results in increased phosphorylation of protein:
- CDK1, TP53 (PMID 16061671)

Interactions in context:
- 2'-cyano-2'-deoxyarabinofuranosylcytosine results in increased phosphorylation of and results in decreased activity of CDC25C protein (PMID 16061671)
- 2'-cyano-2'-deoxyarabinofuranosylcytosine results in increased phosphorylation of and results in increased activity of CHEK1 protein (PMID 16061671)
